Pathway figure: Model depicting the proposed mechanism by which FT-A exert antipyretic effect
Paper: Forsythoside A exerts antipyretic effect on yeast-induced pyrexia mice via inhibiting transient receptor potential vanilloid 1 function. Cuiling Liu, et al. Int J Biol Sci. 2017;13(1):65-75. PMC5264262, Figure 9

Caption: Model depicting the proposed mechanism by which FT-A exert antipyretic effect. Target-derived pyrogenic cytokines such as PGE2 and IL-8, stimulated TRPV1 activation, inducing Ca2+ influx, subsequently activated MAPKs signal pathway. At the nucleus, MAPKs signaling can increase TRPV1 expression and pyrogenic cytokines. Consequently, the increased TRPV1 could be transported to the membrane of the cell, and the elevated PGE2 and IL-8 could be secreted out of the cell, and activated TRPV1. Red arrow mark indicates that an inhibition or a downregulation in this study observed.
